calcitonin
Organism: Homo sapiens
Source: HGNC, functional category of intercellular communication
Parent category: receptor

Members (2):
- CALCR, CALCRL